GSTA2 (Homo sapiens): relations recorded in KEGG
These relations were computed from reaction records, so a cited paper may support only one of the underlying steps.

GSTA2 catalyses a step that follows the step catalysed by GLO1; HAGH [PMID 8431482].
GSTA2 catalyses a step that precedes the step catalysed by GLO1.